cis-alkene biosynthesis (MetaCyc pathway)

4 reactions in ModelSEED biochemistry, ordered through shared intermediates.

1. H2O + 2 ACYL-COA <=> 2 CoA + H+ + CPD-19853
  unnamed reaction, rxn41112; EC 2.3.3.20
2. ATP + 2-Alkyl-3-hydroxy-fatty-acids <=> PPi + AMP + CPD-19854
  unnamed reaction, rxn46548
3. CPD-19854 <=> CO2 + Non-branched-alkenes
  unnamed reaction, rxn44209
4. NADP + 2-Alkyl-3-hydroxy-fatty-acids <=> NADPH + H+ + CPD-19853
  unnamed reaction, rxn46944

Classes: Alkene Biosynthesis; Olefin Biosynthesis; Carbohydrate Biosynthesis